One subsystem of Nogales2020 - Genome-scale metabolic network of Pseudomonas putida (iJN1462) (BioModels BIOMD0000001093), a genome-scale metabolic model of Pseudomonas putida: 27 reactions and 26 genes.
The model assigns no subsystems; reactions are grouped by the KEGG pathway of their KEGG reaction, so a group may be only a fragment of its pathway.

1. L-Arogenate hydro-lyase, EC 4.2.1.91, 4.2.1.51
   L-Arogenate => CO2 + H2O + L-Phenylalanine  (cytosol)
   Genes: pheA

2. Phenylalanine transaminase, EC 2.6.1.57, 2.6.1.5, 2.6.1.9, 2.6.1.1
   2-Oxoglutarate + L-Phenylalanine <=> L-Glutamate + Phenylpyruvate  (cytosol)
   Genes: tyrB or amaC

3. Tyrosine transaminase, EC 2.6.1.57, 2.6.1.5, 2.6.1.9, 2.6.1.1
   2-Oxoglutarate + L-Tyrosine <=> 3-(4-Hydroxyphenyl)pyruvate + L-Glutamate  (cytosol)
   Genes: tyrB or amaC

4. Quinate dehydrogenase  pyrroloquinoline quinone, EC 1.1.99.25, 1.1.5.8
   Pyrroloquinoline-quinone + Quinate => 3-Dehydroquinate + Reduced pyrroloquinoline-quinone  (cytosol)
   Genes: quiA

5. 3-dehydroquinate dehydratase, irreversible, EC 4.2.1.10
   3-Dehydroquinate <=> 3-Dehydroshikimate + H2O  (cytosol)
   Genes: aroQ-I or aroQ-III or aroQ-II

6. Dehydroshikimate dehydratase, EC 4.2.1.118
   3-Dehydroshikimate => 3,4-Dihydroxybenzoate + H2O  (cytosol)
   Genes: quiC

7. Shikimate dehydrogenase, EC 1.1.1.25, 1.1.1.282
   3-Dehydroshikimate + H+ + NADPH <=> NADP+ + Shikimate  (cytosol)
   Genes: PP_3002 or aroE or PP_2406 or PP_3768

8. Shikimate kinase, EC 2.7.1.71
   ATP + Shikimate => ADP + H+ + Shikimate 5-phosphate  (cytosol)
   Genes: aroK

9. 3-phosphoshikimate 1-carboxyvinyltransferase, EC 2.5.1.19
   Phosphoenolpyruvate + Shikimate 5-phosphate <=> 5-O-(1-Carboxyvinyl)-3-phosphoshikimate + Phosphate  (cytosol)
   Genes: PP_1770

10. Chorismate synthase, EC 4.2.3.5
   5-O-(1-Carboxyvinyl)-3-phosphoshikimate => Chorismate + Phosphate  (cytosol)
   Genes: aroC

11. Anthranilate synthase, EC 4.1.3.27
   Chorismate + L-Glutamine => Anthranilate + L-Glutamate + H+ + Pyruvate  (cytosol)
   Genes: trpE and pabA

12. Anthranilate phosphoribosyltransferase, EC 2.4.2.18
   Anthranilate + 5-Phospho-alpha-D-ribose 1-diphosphate => Diphosphate + N-(5-Phospho-D-ribosyl)anthranilate  (cytosol)
   Genes: trpD

13. Phosphoribosylanthranilate isomerase (irreversible), EC 5.3.1.24
   N-(5-Phospho-D-ribosyl)anthranilate => 1-(2-Carboxyphenylamino)-1-deoxy-D-ribulose 5-phosphate  (cytosol)
   Genes: trpF

14. Indole-3-glycerol-phosphate synthase, EC 4.1.1.48
   1-(2-Carboxyphenylamino)-1-deoxy-D-ribulose 5-phosphate + H+ => C'-(3-Indolyl)-glycerol 3-phosphate + CO2 + H2O  (cytosol)
   Genes: trpC

15. Tryptophan synthase (indoleglycerol phosphate), EC 4.2.1.20
   C'-(3-Indolyl)-glycerol 3-phosphate + L-Serine => Glyceraldehyde 3-phosphate + H2O + L-Tryptophan  (cytosol)
   Genes: trpA and trpB

16. Tryptophan synthase (indoleglycerol phosphate), EC 4.1.2.8, 4.2.1.20
   C'-(3-Indolyl)-glycerol 3-phosphate => Glyceraldehyde 3-phosphate + Indole  (cytosol)
   Genes: trpA and trpB

17. Tryptophan synthase (indole), EC 4.2.1.122, 4.2.1.20
   Indole + L-Serine => H2O + L-Tryptophan  (cytosol)
   Genes: trpA and trpB

18. Tryptophan synthase (indoleglycerol phosphate), EC 4.2.1.20
   C'-(3-Indolyl)-glycerol 3-phosphate + L-Serine => Glyceraldehyde 3-phosphate + H2O + L-Tryptophan  (cytosol)
   Genes: trpA and trpB

19. Phosphoribosylanthranilate isomerase (irreversible), EC 5.3.1.24
   N-(5-Phospho-D-ribosyl)anthranilate => 1-(2-Carboxyphenylamino)-1-deoxy-D-ribulose 5-phosphate  (cytosol)
   Genes: trpF

20. Anthranilate synthase 2, EC 4.1.3.27
   Chorismate + Ammonium => Anthranilate + H2O + H+ + Pyruvate  (cytosol)
   Genes: trpE and pabA

21. Chorismate mutase, EC 5.4.99.5
   Chorismate => Prephenate  (cytosol)
   Genes: pheA

22. Prephenate dehydrogenase, EC 1.3.1.12
   NAD+ + Prephenate => 3-(4-Hydroxyphenyl)pyruvate + CO2 + NADH  (cytosol)
   Genes: PP_1770

23. Prephenate dehydratase, EC 4.2.1.91, 4.2.1.51
   H+ + Prephenate => CO2 + H2O + Phenylpyruvate  (cytosol)
   Genes: pheA

24. 3-phosphoshikimate 1-carboxyvinyltransferase, EC 2.5.1.19
   Phosphoenolpyruvate + Shikimate 5-phosphate => 5-O-(1-Carboxyvinyl)-3-phosphoshikimate + Phosphate  (cytosol)
   Genes: PP_1770

25. 3-dehydroquinate dehydratase, irreversible, EC 4.2.1.10
   3-Dehydroquinate => 3-Dehydroshikimate + H2O  (cytosol)
   Genes: aroQ-I or aroQ-II or aroQ-III

26. 3-deoxy-D-arabino-heptulosonate 7-phosphate synthetase, EC 2.5.1.54
   D-Erythrose 4-phosphate + H2O + Phosphoenolpyruvate => 2-Dehydro-3-deoxy-D-arabino-heptonate 7-phosphate + Phosphate  (cytosol)
   Genes: aroF-II or aroF-I or aroH

27. 3-dehydroquinate synthase, EC 4.2.3.4
   2-Dehydro-3-deoxy-D-arabino-heptonate 7-phosphate => 3-Dehydroquinate + Phosphate  (cytosol)
   Genes: aroB

Genes: trpD, trpE, pabA, pheA, aroQ-I, aroQ-III, aroQ-II, aroB, quiC, trpC, tyrB, amaC, PP_1770, trpF, quiA, PP_3002, aroE, PP_2406, PP_3768, aroK, trpA, trpB, aroC, aroF-II, aroF-I, aroH

Subsystem: Phenylalanine, tyrosine and tryptophan biosynthesis